MNXR161200: Phospholipid: diacylglycerol acyltransferase (16:1(9Z)/20:4(5Z,8Z,11Z,14Z)/16:1(9Z))

Reaction: 1,2-Diacyl-sn-glycerol(16:1(9Z)/20:4(5Z,8Z,11Z,14Z)) + Phosphatidylcholine(18:1(9Z)/16:1(9Z)) = 1-18:1(9Z)-2-lysophosphatidylcholine + Triacylglycerol (16:1(9Z)/20:4(5Z,8Z,11Z,14Z)/16:1(9Z))
Not balanced or not checked.
Compounds:
- 1,2-Diacyl-sn-glycerol(16:1(9Z)/20:4(5Z,8Z,11Z,14Z)) (MNXM1091528; biggM:12dgr1619Z204n6)
- Phosphatidylcholine(18:1(9Z)/16:1(9Z)) (MNXM1093764; biggM:pc1819Z1619Z)
- 1-18:1(9Z)-2-lysophosphatidylcholine (MNXM1091652; biggM:1agpc181)
- Triacylglycerol (16:1(9Z)/20:4(5Z,8Z,11Z,14Z)/16:1(9Z)) (MNXM1094200; biggM:tag1619Z204n61619Z)

The same reaction in each source database:
- BiGG PLDAGAT_HDE_ARA_HDE_PC_5_c (Phospholipid: diacylglycerol acyltransferase (16:1(9Z)/20:4(5Z,8Z,11Z,14Z)/16:1(9Z))): 1-18:1(9Z)-2-lysophosphatidylcholine + Triacylglycerol (16:1(9Z)/20:4(5Z,8Z,11Z,14Z)/16:1(9Z)) = Phosphatidylcholine(18:1(9Z)/16:1(9Z)) + 1,2-Diacyl-sn-glycerol(16:1(9Z)/20:4(5Z,8Z,11Z,14Z))
